Thymidylate synthase (TS) inhibitory effects on the biosynthetic pathway of thymidine nucleotides
Altered deoxyuridine and thymidine in plasma following capecitabine treatment in colorectal cancer patients. Kong M Li, et al. Br J Clin Pharmacol. 2007 Jan;63(1):67-74. PMC2000712, F1
